jasmonic acid biosynthesis

Organisms with evidence: Arabidopsis thaliana col, Solanum lycopersicum
Source: MetaCyc

Reactions in order:
1. oxygen + α-linolenate => 13(S)-HPOTE (EC 1.13.11.12; RXN-1321)
   enzyme: linolenate 13S-lipoxygenase [Oryza sativa], encoded by RLL2 (Os08g0508800)
   enzyme: lipoxygenase [Arabidopsis thaliana], encoded by LOX2 (At3g45140); located in chloroplast
2. 13(S)-HPOTE => H2O + (9Z,13S,15Z)-12,13-epoxyoctadeca-9,11,15-trienoate (EC 4.2.1.92; RXN1F-19)
   enzyme: allene oxide synthase [Arabidopsis thaliana], encoded by CYP74A (At5g42650)
3. (9Z,13S,15Z)-12,13-epoxyoctadeca-9,11,15-trienoate => dinor-12-oxo-phytodienoate (EC 5.3.99.6; ALLENE-OXIDE-CYCLASE-RXN)
   enzyme: allene oxide cyclase [Arabidopsis thaliana], encoded by AOC2 (At3g25770); inhibited by vernolate (competitive)
4. H+ + NADPH + dinor-12-oxo-phytodienoate => NADP+ + 8-[(1R,2R)-3-oxo-2-{(Z)-pent-2-enyl}cyclopentyl]octanoate (EC 1.3.1.42; 12-OXOPHYTODIENOATE-REDUCTASE-RXN)
   enzyme: 12-oxophytodienoate reductase [Arabidopsis thaliana], encoded by OPR3 (At2g06050), OPR1
   enzyme: 12-oxophytodienoate reductase, gene not recorded
5. 8-[(1R,2R)-3-oxo-2-{(Z)-pent-2-enyl}cyclopentyl]octanoate + coenzyme A + ATP => 3-oxo-2-(cis-2'-pentenyl)-cyclopentane-1-octanoyl-CoA + AMP + diphosphate (EC 6.2.1.-; RXN-10695)
   enzyme: 3-oxo-2-(2'-[Z]-pentenyl)cyclopentane-1-octanoate CoA ligase, gene not recorded
   enzyme: 3-oxo-2-(2'-[Z]-pentenyl)cyclopentane-1-octanoate CoA ligase [Arabidopsis thaliana], encoded by OPCL1; located in peroxisome
6. 3-oxo-2-(cis-2'-pentenyl)-cyclopentane-1-octanoyl-CoA + oxygen => 3-oxo-2-(cis-2'-pentenyl)-cyclopentane-1-(E-octa-2-enoyl)-CoA + hydrogen peroxide (EC 1.3.3.6; RXN-10696)
   enzyme: OPC8 acyl-CoA oxidase [Arabidopsis thaliana], encoded by ACX1 (At4g16760)
   enzyme: fatty-acyl coenzyme A oxidase [Saccharomyces cerevisiae], encoded by POX1 (YGL205W); located in peroxisome
   enzyme: OPC8 acyl-CoA oxidase, gene not recorded
   enzyme: OPC8 acyl-CoA oxidase [Solanum lycopersicum], encoded by ACX1A; located in peroxisome
7. 3-oxo-2-(cis-2'-pentenyl)-cyclopentane-1-(E-octa-2-enoyl)-CoA + H2O => 3-oxo-2-(cis-2'-pentenyl)-cyclopentane-1-(3R-hydroxyoctanoyl)-CoA (EC 4.2.1.-; RXN-10697)
   no enzyme is linked to this step in the database
8. 3-oxo-2-(cis-2'-pentenyl)-cyclopentane-1-(3R-hydroxyoctanoyl)-CoA + NAD+ => 3-oxo-2-(cis-2'-pentenyl)-cyclopentane-1-(3-oxooctanoyl)-CoA + NADH + H+ (EC 1.1.1.-; RXN-10698)
   no enzyme is linked to this step in the database
9. 3-oxo-2-(cis-2'-pentenyl)-cyclopentane-1-(3-oxooctanoyl)-CoA + coenzyme A => 3-oxo-2-(cis-2'-pentenyl)-cyclopentane-1-hexanoyl-CoA + acetyl-CoA (EC 2.3.1.16; RXN-10699)
   enzyme: 3-oxoacyl CoA thiolase [Saccharomyces cerevisiae], encoded by POT1 (YIL160C)
   enzyme: 3-ketoacyl-CoA thiolase, peroxisomal [Homo sapiens], encoded by ACAA1 (P09110); located in peroxisome
   enzyme: OPC8-3-ketoacyl-CoA thiolase [Arabidopsis thaliana], encoded by PED1 (At2g33150)
10. 3-oxo-2-(cis-2'-pentenyl)-cyclopentane-1-hexanoyl-CoA + oxygen => 3-oxo-2-(cis-2'-pentenyl)-cyclopentane-1-(E-hexa-2-enoyl)-CoA + hydrogen peroxide (EC 1.3.3.6; RXN-10706)
   enzyme: OPC6 acyl-CoA oxidase [Arabidopsis thaliana], encoded by ACX1 (At4g16760)
   enzyme: OPC6 acyl-CoA oxidase, gene not recorded
   enzyme: fatty-acyl coenzyme A oxidase [Saccharomyces cerevisiae], encoded by POX1 (YGL205W); located in peroxisome
   enzyme: OPC6 acyl-CoA oxidase [Solanum lycopersicum], encoded by ACX1A; located in peroxisome
11. 3-oxo-2-(cis-2'-pentenyl)-cyclopentane-1-(E-hexa-2-enoyl)-CoA + H2O => 3-oxo-2-(cis-2'-pentenyl)-cyclopentane-1-(3R-hydroxyhexanoyl)-CoA (EC 4.2.1.-; RXN-10704)
   no enzyme is linked to this step in the database
12. 3-oxo-2-(cis-2'-pentenyl)-cyclopentane-1-(3R-hydroxyhexanoyl)-CoA + NAD+ => 3-oxo-2-(cis-2'-pentenyl)-cyclopentane-1-(3-oxohexanoyl)-CoA + NADH + H+ (EC 1.1.1.-; RXN-10702)
   no enzyme is linked to this step in the database
13. 3-oxo-2-(cis-2'-pentenyl)-cyclopentane-1-(3-oxohexanoyl)-CoA + coenzyme A => 3-oxo-2-(cis-2'-pentenyl)-cyclopentane-1-butanoyl-CoA + acetyl-CoA (EC 2.3.1.16; RXN-10700)
   enzyme: 3-oxoacyl CoA thiolase [Saccharomyces cerevisiae], encoded by POT1 (YIL160C)
   enzyme: 3-ketoacyl-CoA thiolase, peroxisomal [Homo sapiens], encoded by ACAA1 (P09110); located in peroxisome
   enzyme: OPC6-3-ketoacyl-CoA thiolase [Arabidopsis thaliana], encoded by PED1 (At2g33150)
14. 3-oxo-2-(cis-2'-pentenyl)-cyclopentane-1-butanoyl-CoA + oxygen => 3-oxo-2-(cis-2'-pentenyl)-cyclopentane-1-(E-buta-2-enoyl)-CoA + hydrogen peroxide (EC 1.3.3.6; RXN-10707)
   enzyme: fatty-acyl coenzyme A oxidase [Saccharomyces cerevisiae], encoded by POX1 (YGL205W); located in peroxisome
   enzyme: OPC4 acyl-CoA oxidase, gene not recorded
   enzyme: OPC4 acyl-CoA oxidase [Solanum lycopersicum], encoded by ACX1A; located in peroxisome
15. 3-oxo-2-(cis-2'-pentenyl)-cyclopentane-1-(E-buta-2-enoyl)-CoA + H2O => 3-oxo-2-(cis-2'-pentenyl)-cyclopentane-1-(3R-hydroxybutanoyl)-CoA (EC 4.2.1.-; RXN-10705)
   no enzyme is linked to this step in the database
16. 3-oxo-2-(cis-2'-pentenyl)-cyclopentane-1-(3R-hydroxybutanoyl)-CoA + NAD+ => 3-oxo-2-(cis-2'-pentenyl)-cyclopentane-1-(3-oxobutanoyl)-CoA + NADH + H+ (EC 1.1.1.-; RXN-10703)
   no enzyme is linked to this step in the database
17. 3-oxo-2-(cis-2'-pentenyl)-cyclopentane-1-(3-oxobutanoyl)-CoA + coenzyme A => (+)-7-epi-jasmonoyl-CoA + acetyl-CoA (EC 2.3.1.16; RXN-10701)
   enzyme: OPC4-3-ketoacyl-CoA thiolase [Arabidopsis thaliana], encoded by PED1 (At2g33150)
   enzyme: 3-ketoacyl-CoA thiolase, peroxisomal [Homo sapiens], encoded by ACAA1 (P09110); located in peroxisome
   enzyme: 3-oxoacyl CoA thiolase [Saccharomyces cerevisiae], encoded by POT1 (YIL160C)
18. (+)-7-epi-jasmonoyl-CoA + H2O => H+ + (+)-7-epi-jasmonate + coenzyme A (EC 3.1.2.20; RXN-10708)
   no enzyme is linked to this step in the database
19. (+)-7-epi-jasmonate <=> (-)-jasmonate (RXN-745; spontaneous)

Genes (13): RLL2, LOX2, CYP74A, AOC2, OPR3, OPR1, OPCL1, ACX1, POX1, ACX1A, POT1, ACAA1, PED1

Identifier: PWY-735
Synonyms: jasmonate biosynthesis
Pathway class: Fatty Acid Derivative Biosynthesis; Jasmonate Biosynthesis
Expected taxonomic range: Viridiplantae
References: PMID 1594598, 11607536, 11607107, 17085685, 16963437, 10066616, 11287667, 17513307

Summary:
Jasmonic acid (JA), its cyclic precursors and derivatives are collectively referred to as jasmonates (JAs). Jasmonates are important intracellular regulators mediating diverse developmental processes, such as seed germination, flower and fruit development, leaf abscission, and senescence [PMID 11607536]. In addition, jasmonates induce plant defense responses against a group of pathogens [PMID 10066616] and mechanical or herbivorous insect-driven wounding [PMID 1594598].

JA biosynthesis starts with the conversion of linolenate to 12-oxo-phytodienoate (OPDA) in the chloroplast, by sequential actions of lipoxygenase (LOX), allene oxide synthase (AOS) and allene oxide cyclase (AOC). OPDA once formed in the chloroplast needs to be transported into the peroxisome where it is reduced by OPDA reductase to give rise to 3-oxo-2(cis-2'-pentenyl)-cyclopentane-1-octanoate (OPC8). OPC8, in its CoA form, is converted to JA by shortening six carbons from the octanoate side chain via three cycles of beta oxidation. The final steps of JA synthesis is catalyzed by three core enzymes of the beta-oxidation cycle, acyl-CoA oxidase (ACX), multifunctional protein containing 2-trans-enoyl-CoA hydratase and 3-hydroxyacyl-CoA dehydrogenase activities, and 3-ketoacyl-CoA thiolase (KAT).

JA biosynthesis is regulated at the transcriptional level. Strong correlation of gene expression of the Arabidopsis OPR3 (At2g06050) with 13-LOX (At1g72520, At1g17420), AOC (At3g25780), AOS (At5g42650) and OPCL1 (At1g20510) was reported in [PMID 16963437].
